Subunit: CHRND
Organism: Homo sapiens

Complexes listed under this subunit:
- nAChR_(a1)2b1dg_complex: CHRNA1 x2, CHRNG, CHRNB1, CHRND [CellChatDB, CellPhoneDB, ComplexPortal; PMID 14755292, 15701510]